Olfr324 (MGI:MGI:3030158)
GO-CAM causal activity model. Organism: Mus musculus.

Annotated activities:
- Or2ab1 acts causally upstream of or within sensory perception of smell [sequence alignment: PMID 14611657]
- Or2ab1 acts causally upstream of or within G protein-coupled receptor signaling pathway [sequence alignment: PMID 14611657]
- Or2ab1 has olfactory receptor activity [sequence alignment: PMID 14611657]
Other statements:
- Or2ab1 (located in membrane) [sequence alignment: PMID 14611657]